EC 2.1.1.147: corydaline synthase

Reaction catalysed:
- palmatine + S-adenosyl-L-methionine + 2 NADPH = corydaline + S-adenosyl-L-homocysteine + 2 NADP(+)
Comments:
- Also acts on 7,8-dihydropalmatine.
Class: Transferases (EC 2.-.-.-) > Transferring one-carbon groups (EC 2.1.-.-) > Methyltransferases (EC 2.1.1.-)
Rhea reactions: palmatine + S-adenosyl-L-methionine + 2 NADPH = corydaline + S-adenosyl-L-homocysteine + 2 NADP(+) (RHEA:14773)
